GLIS1-3: Links to Primary Cilium, Reprogramming, Stem Cell Renewal, and Disease
GLIS1-3: Links to Primary Cilium, Reprogramming, Stem Cell Renewal, and Disease. Anton M. Jetten, et al. Cells. 2022 Jun;11(11):1833. PMC9180737, F3

Link between PROM1, GLIS2, and stem cell renewal. (A) The interaction of PROM1 with the ciliary protein ARL13B promotes primary cilium formation and elongation leading to increased activation of the hedgehog (Hh)-GLI signaling pathway and stem cell renewal []. (B) GLIS2 interacts with PROM1 and localizes to the primary cilium. Loss of PROM1 promotes nuclear localization of GLIS2 where it represses the transcription of target genes, including GLI1 and STAT3, thereby inhibiting CLESC renewal and promoting their differentiation into CLE transient amplifying cells (TA) [].

Possible Homo sapiens genes, matched automatically to the figure's text: ARL13B, PROM1, GLIS2, GLI1, STAT3
